Role of L-arginine in enhancing fetal growth and development in response to maternal undernutrition or overnutrition
Nutrition, Epigenetics, and Metabolic Syndrome. Junjun Wang, et al. Antioxid Redox Signal. 2012 Jul 15;17(2):282-301. PMC3353821, F9

Role of L-arginine in enhancing fetal growth and development in response to maternal undernutrition or overnutrition. Through the tetrahydrobiopterin (BH4)-dependent synthesis of nitric oxide (NO) and production of polyamines from arginine-derived ornithine as well as activation of the mechanistic target of rapamycin (MTOR) signaling pathway, L-arginine can promote embryogenesis and placental vascular growth. Antioxidants are essential to maintain sufficient levels of BH4 in cells for NO synthase (NOS). Enhancement of uteroplacental blood flow ensures adequate transport of nutrients and oxygen from mother to fetus to support fetal growth and development under the conditions of maternal malnutrition. ODC, ornithine decarboxylase.
